# References for The Outer Membrane Lipopolysaccharide Export Porin (LPS-EP) Family (TC 1.B.42)

Bhat, S., X. Zhu, R.P. Patel, R. Orlando, and L.J. Shimkets. (2011). Identification and localization of Myxococcus xanthus porins and lipoproteins. PLoS One 6: e27475.
Bollati M., Villa R., Gourlay LJ., Benedet M., Deho G., Polissi A., Barbiroli A., Martorana AM., Sperandeo P., Bolognesi M. and Nardini M. (2015). Crystal structure of LptH, the periplasmic component of the lipopolysaccharide transport machinery from Pseudomonas aeruginosa. FEBS J. 282(10):1980-97.
Bos, M.P., B. Tefsen, J. Geurtsen, and J. Tommassen. (2004). Identification of an outer membrane protein required for the transport of lipopolysaccharide to the bacterial cell surface. Proc. Natl. Acad. Sci. USA 101: 9417-9422.
Bowyer, A., J. Baardsnes, E. Ajamian, L. Zhang, and M. Cygler. (2011). Characterization of interactions between LPS transport proteins of the Lpt system. Biochem. Biophys. Res. Commun. 404: 1093-1098.
Chng SS., Xue M., Garner RA., Kadokura H., Boyd D., Beckwith J. and Kahne D. (2012). Disulfide rearrangement triggered by translocon assembly controls lipopolysaccharide export. Science. 337(6102):1665-8.
Chng, S.S., L.S. Gronenberg, and D. Kahne. (2010). Proteins Required for Lipopolysaccharide Assembly in Escherichia coli Form a Transenvelope Complex. Biochemistry 49: 4565-4567.
Chng, S.S., N. Ruiz, G. Chimalakonda, T.J. Silhavy, and D. Kahne. (2010). Characterization of the two-protein complex in Escherichia coli responsible for lipopolysaccharide assembly at the outer membrane. Proc. Natl. Acad. Sci. USA 107: 5363-5368.
Cina, N.P., D.W. Frank, and C.S. Klug. (2024). Residues within the LptC transmembrane helix are critical for Escherichia coli LptB FG ATPase regulation. Protein. Sci. 33: e4879.
Dai, X., M. Yuan, Y. Lu, X. Zhu, C. Liu, Y. Zheng, S. Si, L. Yuan, J. Zhang, and Y. Li. (2022). Identification of a Small Molecule That Inhibits the Interaction of LPS Transporters LptA and LptC. Antibiotics (Basel) 11:.
Dajka, M., T. Rath, N. Morgner, and B. Joseph. (2024). Dynamic basis of lipopolysaccharide export by LptBFGC. Elife 13:.
Dubois, L., A. Vettiger, J.A. Buss, and T.G. Bernhardt. (2025). Using fluorescently labeled wheat germ agglutinin to track lipopolysaccharide transport to the outer membrane in. mBio e0395024. [Epub: Ahead of Print]
Freinkman, E., S. Okuda, N. Ruiz, and D. Kahne. (2012). Regulated assembly of the transenvelope protein complex required for lipopolysaccharide export. Biochemistry 51: 4800-4806.
Freinkman, E., S.S. Chng, and D. Kahne. (2011). The complex that inserts lipopolysaccharide into the bacterial outer membrane forms a two-protein plug-and-barrel. Proc. Natl. Acad. Sci. USA 108: 2486-2491.
Haarmann, R., M. Ibrahim, M. Stevanovic, R. Bredemeier, and E. Schleiff. (2010). The properties of the outer membrane localized Lipid A transporter LptD. J Phys Condens Matter 22: 454124.
Hu, K.Y., and M.H. Saier Jr. (2006). Bioinformatic Analyses of Gram-Negative Bacterial OstA Outer Membrane Assembly Homologues. Current Genomics 7: 447-461.
Koenig, P., O. Mirus, R. Haarmann, M.S. Sommer, I. Sinning, E. Schleiff, and I. Tews. (2010). Conserved properties of polypeptide transport-associated (POTRA) domains derived from cyanobacterial Omp85. J. Biol. Chem. 285: 18016-18024.
Li, Y., B.J. Orlando, and M. Liao. (2019). Structural basis of lipopolysaccharide extraction by the LptBFGC complex. Nature 567: 486-490.
Lundstedt, E.A., B.W. Simpson, and N. Ruiz. (2020). Lipopolysaccharide transport involves long-range coupling between cytoplasmic and periplasmic domains of the LptBFGC extractor. J. Bacteriol. [Epub: Ahead of Print]
Lundstedt, E.A., B.W. Simpson, and N. Ruiz. (2020). LptB-LptF coupling mediates the closure of the substrate-binding cavity in the LptB FGC transporter through a rigid-body mechanism to extract LPS. Mol. Microbiol. [Epub: Ahead of Print]
Luo, Q., X. Yang, S. Yu, H. Shi, K. Wang, L. Xiao, G. Zhu, C. Sun, T. Li, D. Li, X. Zhang, M. Zhou, and Y. Huang. (2017). Structural basis for lipopolysaccharide extraction by ABC transporter LptB2FG. Nat Struct Mol Biol 24: 469-474.
Martorana, A.M., M. Benedet, E.A. Maccagni, P. Sperandeo, R. Villa, G. Dehò, and A. Polissi. (2016). Functional interaction between the cytoplasmic ABC protein LptB and the inner membrane LptC protein, components of the lipopolysaccharide transport machinery in Escherichia coli. J. Bacteriol. [Epub: Ahead of Print]
Narita, S. and H. Tokuda. (2009). Biochemical characterization of an ABC transporter LptBFGC complex required for the outer membrane sorting of lipopolysaccharides. FEBS Lett. 583: 2160-2164.
Okuda, S., E. Freinkman, and D. Kahne. (2012). Cytoplasmic ATP hydrolysis powers transport of lipopolysaccharide across the periplasm in E. coli. Science 338: 1214-1217.
Pahil, K.S., M.S.A. Gilman, V. Baidin, T. Clairfeuille, P. Mattei, C. Bieniossek, F. Dey, D. Muri, R. Baettig, M. Lobritz, K. Bradley, A.C. Kruse, and D. Kahne. (2024). A new antibiotic traps lipopolysaccharide in its intermembrane transporter. Nature. [Epub: Ahead of Print]
Qiao, S., Q. Luo, Y. Zhao, X.C. Zhang, and Y. Huang. (2014). Structural basis for lipopolysaccharide insertion in the bacterial outer membrane. Nature 511: 108-111.
Ruiz, N., L.S. Gronenberg, D. Kahne, and T.J. Silhavy. (2008). Identification of two inner-membrane proteins required for the transport of lipopolysaccharide to the outer membrane of Escherichia coli. Proc. Natl. Acad. Sci. USA 105: 5537-5542.
Sherman DJ., Lazarus MB., Murphy L., Liu C., Walker S., Ruiz N. and Kahne D. (2014). Decoupling catalytic activity from biological function of the ATPase that powers lipopolysaccharide transport. Proc Natl Acad Sci U S A. 111(13):4982-7.
Sherman, D.J., R. Xie, R.J. Taylor, A.H. George, S. Okuda, P.J. Foster, D.J. Needleman, and D. Kahne. (2018). Lipopolysaccharide is transported to the cell surface by a membrane-to-membrane protein bridge. Science 359: 798-801.
Simpson, B.W., T.W. Owens, M.J. Orabella, R.M. Davis, J.M. May, S.A. Trauger, D. Kahne, and N. Ruiz. (2016). Identification of Residues in the Lipopolysaccharide ABC Transporter That Coordinate ATPase Activity with Extractor Function. MBio 7:.
Sperandeo, P., F.K. Lau, A. Carpentieri, C. De Castro, A. Molinaro, G. Dehò, T.J. Silhavy, and A. Polissi. (2008). Functional analysis of the protein machinery required for transport of lipopolysaccharide to the outer membrane of Escherichia coli. J. Bacteriol. 190: 4460-4469.
Sperandeo, P., R. Cescutti, R. Villa, C. Di Benedetto, D. Candia, G. Dehò, and A. Polissi A. (2006). Characterization of lptA and lptB, two essential genes implicated in lipopolysaccharide transport to the outer membrane of Escherichia coli. J. Bacteriol. 189: 244-253.
Suits, M.D., P. Sperandeo, G. Dehò, A. Polissi, and Z. Jia. (2008). Novel structure of the conserved gram-negative lipopolysaccharide transport protein A and mutagenesis analysis. J. Mol. Biol. 380: 476-488.
Takase, I., F. Ishino, M. Wachi, H. Kamata, M. Doi, S. Asoh, H. Matsuzawa, T. Ohta, and M. Matsuhashi. (1987). Genes encoding two lipoproteins in the leuS-dacA region of the Escherichia coli chromosome. J. Bacteriol. 169: 5692-5699.
Tang, X., S. Chang, Q. Luo, Z. Zhang, W. Qiao, C. Xu, C. Zhang, Y. Niu, W. Yang, T. Wang, Z. Zhang, X. Zhu, X. Wei, C. Dong, X. Zhang, and H. Dong. (2019). Cryo-EM structures of lipopolysaccharide transporter LptBFGC in lipopolysaccharide or AMP-PNP-bound states reveal its transport mechanism. Nat Commun 10: 4175.
Tran, A.X., M.S. Trent, and C. Whitfield. (2008). The LptA protein of Escherichia coli is a periplasmic lipid A-binding protein involved in the lipopolysaccharide export pathway. J. Biol. Chem. 283: 20342-20349.
Villa, R., A.M. Martorana, S. Okuda, L.J. Gourlay, M. Nardini, P. Sperandeo, G. Dehò, M. Bolognesi, D. Kahne, and A. Polissi. (2013). The Escherichia coli Lpt Transenvelope Protein Complex for Lipopolysaccharide Export Is Assembled via Conserved Structurally Homologous Domains. J. Bacteriol. 195: 1100-1108.
Wilson, A. and N. Ruiz. (2022). The transmembrane α-helix of LptC participates in LPS extraction by the LptB FGC transporter. Mol. Microbiol. 118: 61-76.
Wu, T., A.C. McCandlish, L.S. Gronenberg, S.S. Chng, T.J. Silhavy, and D. Kahne. (2006). Identification of a protein complex that assembles lipopolysaccharide in the outer membrane of Escherichia coli. Proc. Natl. Acad. Sci. USA 103: 11754-11759.
Zampaloni, C., P. Mattei, K. Bleicher, L. Winther, C. Thäte, C. Bucher, J.M. Adam, A. Alanine, K.E. Amrein, V. Baidin, C. Bieniossek, C. Bissantz, F. Boess, C. Cantrill, T. Clairfeuille, F. Dey, P. Di Giorgio, P. du Castel, D. Dylus, P. Dzygiel, A. Felici, F. García-Alcalde, A. Haldimann, M. Leipner, S. Leyn, S. Louvel, P. Misson, A. Osterman, K. Pahil, S. Rigo, A. Schäublin, S. Scharf, P. Schmitz, T. Stoll, A. Trauner, S. Zoffmann, D. Kahne, J.A.T. Young, M.A. Lobritz, and K.A. Bradley. (2024). A novel antibiotic class targeting the lipopolysaccharide transporter. Nature. [Epub: Ahead of Print]